Target: Nav1.3
Class: voltage-gated ion channel
Family: Voltage-gated sodium channels (NaV)
Genes: human SCN3A; mouse Scn3a; rat Scn3a

Ligands:
Approved drug: cannabidiol (channel blocker; pIC50 5.5; human; PMID 30219789)
Approved drug: lacosamide (channel blocker, antagonist; pIC50 3.4; rat; PMID 18378801)
batrachotoxin (activator, family selective; human)
veratridine (activator, family selective; human)
GNE-616 (channel blocker, inhibition; pKd 6.0; human; PMID 30943032)
ICA-121431 (channel blocker, family selective; pIC50 7.7; human; PMID 23818614)
saxitoxin (channel blocker, pore blocker, family selective; human)
tetrodotoxin (channel blocker, pore blocker, family selective; pIC50 8.4; human; PMID 11122339)
AFT-II (gating inhibitor, slows inactivation; pEC50 6.3; human; PMID 15169781)
ATX-II (gating inhibitor, slows inactivation; pEC50 6.1; human; PMID 15169781)
Bc-III (gating inhibitor, slows inactivation; pEC50 5.8; human; PMID 15169781)
PF‐06526290 (gating inhibitor, inhibition; pEC50 9.0; human; PMID 29791744)